Glycan: (Gal)2 (Glc)1 (GlcNAc)1 (Neu5Ac)1 (Neu5Gc)1 (Cer)1
KEGG glycan G04390

## Properties
Mass: 1288.1 (Cer)
Composition: (Gal)2 (Glc)1 (GlcNAc)1 (Neu5Ac)1 (Neu5Gc)1 (Cer)1

## Cross-references
CCSD
GlyTouCan: G11356UZ
JCGGDB: JCGG-STR001912
